viridiflorene synthase
EC 4.2.3.88
Class: Lyases > Carbon-oxygen lyases > Acting on phosphates
Systematic name: (2E,6E)-farnesyl-diphosphate diphosphate-lyase (viridiflorene-forming)
Also called: TPS31

Reaction:
- (2E,6E)-farnesyl diphosphate = viridiflorene + diphosphate

Reactions in KEGG:
- trans,trans-Farnesyl diphosphate <=> Viridiflorene + Diphosphate (R09888)

Substrates:
- (2E,6E)-farnesyl diphosphate

Products:
- viridiflorene; diphosphate

Comment:
- Viridiflorene is the only product of this enzyme from Solanum lycopersicum.

Orthologs:
- viridiflorene synthase (TPS31, K18117)

History:
- EC 4.2.3.88 created 2011

References:
- Bleeker PM et al. RNA-seq discovery, functional characterization, and comparison of sesquiterpene synthases from Solanum lycopersicum and Solanum habrochaites trichomes. Plant Mol Biol 77:323-36 (2011) PMID:21818683
